Vitamins Cofactor Biosynthesis in Lactococcus lactis
Subsystem of OptFlux repository model iNF518, a genome-scale metabolic model of Lactococcus lactis. It holds 6 reactions and 6 genes.

1. S adenosylmethione2 demethylmenaquinone methyltransferase (AMMQT8_2)
   2 Demethylmenaquinone 8 + S Adenosyl L methionine -> S Adenosyl L homocysteine + H + Menaquinone_8  (cytoplasm)
   Genes: llmg_0753

2. 2 dehydropantoate 2 reductase (DPR), EC 1.1.1.169
   2_Dehydropantoate + H + Nicotinamide adenine dinucleotide phosphate reduced -> NADP+ + R Pantoate  (cytoplasm)
   Genes: llmg_1277 or llmg_1131

3. 2 dehydropantoate 2 reductase (DPRr)
   2_Dehydropantoate + H + Nicotinamide adenine dinucleotide phosphate reduced <-> NADP+ + R Pantoate  (cytoplasm)
   Genes: llmg_1131

4. 1 deoxy D xylulose 5 phosphate synthase (DXPS), EC 2.2.1.7
   Glyceraldehyde 3 phosphate + H + Pyruvate -> CO2 + 1 deoxy D xylulose 5 phosphate  (cytoplasm)
   Genes: llmg_0749

5. pantetheine phosphate adenylyltransferase (PTPAT)
   ATP + H + Pantetheine 4 phosphate <-> Dephospho_CoA + Diphosphate  (cytoplasm)
   Genes: llmg_2443

6. thiaminase (TMN), EC 3.5.99.2
   H2O + Thiamin -> 4 Amino 5 hydroxymethyl 2 methylpyrimidine + 4 Methyl 5 2 hydroxyethyl thiazole + H  (cytoplasm)
   Genes: llmg_1961